Cellular affects of TNFA.Tumour Necrosis Factor alpha (TNFA) is produced by macrophages, lymphocytes, fibroblasts and keratinocyte
Cytokines in the systemic inflammatory response syndrome: a review. U Jaffer, et al. HSR Proc Intensive Care Cardiovasc Anesth. 2010;2(3):161-175. PMC3484588, Figure 4

The cellular affects of TNFα.Tumour Necrosis Factor alpha (TNFα) is produced by macrophages, lymphocytes, fibroblasts and keratinocyte. TNFα binds the TNF receptors (TNF-R/CD120a/CD120b). There are 2 types of TNF-R;- TNF-R type 1 (CD120a) - present on all cells and binds TNFα only - TNF-R type 2 (CD120b) - present on immune cells and binds both TNFα and TNFβStimulation of the TNF receptors results in receptor trimerisation and activation of downstream proteins. The effect of TNFα on any cell depends on myriad co-stimuli.- CD40 co-stimulus results in FADD pathway activation;- The caspase family of enzymes cleave cellular DNA- Bid binds to inserts pores into the mitochondrial membrane, causing leakage of cytochrome c. Cytochrome c binds APAF-1 to activate the caspase family and cause cellular DNA degradation- TRAF2-ASK1 pathway activation results in AP-1 production, which binds DNA to regulate the production of many proteins - TRAF2-RIP pathway activation results in NF- κβ production, which binds DNA primer sequences and stimulates mRNA, therefore protein production and a change in cell functionAPAF-1 = Activating Protease Apoptotic Factor-1, AP-1 = Activator Protein 1

Candidate Homo sapiens genes, from OCR of the figure and alias matching: FOSL1, JUNB, MAP3K5, MAP3K1, JUND, JUN, IKBKG, IKBKB, FOSL2, FOSB, CASP4, BID, MAP3K7, CASP6, CASP3, TRAF2, CASP5, FOS, MAPK9, FADD, MAPK10, MAPK8, CASP2, CASP12, CHUK, NFKB1, CASP1, TNFRSF1A, TNF, CD40, CASP7, CASP14, NFKB2, REL, TRADD, RELB, CASP10, CASP8, RELA, CASP9
